Organism: Exiguobacterium artemiae (strain DSM 17290 / CCUG 55495 / CIP 109462 / JCM 13490 / 255-15) (Exiguobacterium sibiricum)

Sub-pathway: dimethylallyl diphosphate from (2E)-4-hydroxy-3-methylbutenyl diphosphate
Step 1 of 1: 4-hydroxy-3-methylbut-2-enyl diphosphate reductase, gene ispH (Exig_0836), UniProt B1YL84, EC 1.17.7.4
  isopentenyl diphosphate + 2 oxidized [2Fe-2S]-[ferredoxin] + H2O = (2E)-4-hydroxy-3-methylbut-2-enyl diphosphate + 2 reduced [2Fe-2S]-[ferredoxin] + 2 H(+) [RHEA:24488]
  dimethylallyl diphosphate + 2 oxidized [2Fe-2S]-[ferredoxin] + H2O = (2E)-4-hydroxy-3-methylbut-2-enyl diphosphate + 2 reduced [2Fe-2S]-[ferredoxin] + 2 H(+) [RHEA:24825]
  Cofactors: [4Fe-4S] cluster
  Function: Catalyzes the conversion of 1-hydroxy-2-methyl-2-(E)-butenyl 4-diphosphate (HMBPP) into a mixture of isopentenyl diphosphate (IPP) and dimethylallyl diphosphate (DMAPP). Acts in the terminal step of the DOXP/MEP pathway for isoprenoid precursor biosynthesis.
  Evidence for the pathway: by sequence model

Pathway: dimethylallyl diphosphate biosynthesis (isoprenoid biosynthesis) in Exiguobacterium artemiae (strain DSM 17290 / CCUG 55495 / CIP 109462 / JCM 13490 / 255-15) (Exiguobacterium sibiricum).
